Poly-(R)-3-hydroxybutanoate degradation: steps and enzymes across species

Class: Biopolymer metabolism. Curated in 1 organisms.

Members:
- Acetoacetyl-coenzyme A synthetase (EC 6.2.1.16), 1 protein: acetoacetate + ATP + CoA = acetoacetyl-CoA + AMP + diphosphate
